Organism: Escherichia coli (strain K12 / MC4100 / BW2952)

Sub-pathway: malonyl-CoA from acetyl-CoA
Step 1 of 1: Acetyl-coenzyme A carboxylase carboxyl transferase subunit alpha, gene accA (BWG_0177), UniProt C4ZRS7, EC 2.1.3.15
  N(6)-carboxybiotinyl-L-lysyl-[protein] + acetyl-CoA = N(6)-biotinyl-L-lysyl-[protein] + malonyl-CoA [RHEA:54728]
  Location: Cytoplasm
  Evidence for the pathway: by sequence model

Pathway: malonyl-CoA biosynthesis (lipid metabolism) in Escherichia coli (strain K12 / MC4100 / BW2952).
